Guanine nucleotide-binding protein alpha-beta-gamma

Organism: Homo sapiens

Subunits:
Guanine nucleotide-binding protein G(s) subunit alpha isoforms short (GNAS, UniProt P63092). Guanine nucleotide-binding proteins (G proteins) are involved as modulators or transducers in various transmembrane signaling systems. The G(s) protein is involved in hormonal regulation of adenylate cyclase:it activates the cyclase in response to beta-adrenergic stimuli
Guanine nucleotide-binding protein G(T) subunit gamma-T1 (GNGT1, UniProt P63211). Guanine nucleotide-binding proteins (G proteins) are involved as a modulator or transducer in various transmembrane signaling systems. The beta and gamma chains are required for the GTPase activity, for replacement of GDP by GTP, and for G protein-effector interaction.
Guanine nucleotide-binding protein G(I)/G(S)/G(T) subunit beta-1 (GNB1, UniProt P62873). Guanine nucleotide-binding proteins (G proteins) are involved as a modulator or transducer in various transmembrane signaling systems. The beta and gamma chains are required for the GTPase activity, for replacement of GDP by GTP, and for G protein-effector interaction.

Reactions catalysed:
5-hydroxytryptamine receptor 4 + Guanosine triphosphate => 5-hydroxytryptamine receptor 4 + Guanosine diphosphate + Guanine nucleotide-binding protein gamma-beta + Guanine nucleotide-binding protein alpha